Pyruvate Metabolism I: Anaplerotic Reactions, PEP in Methanococcus maripaludis
Subsystem of Richards2016 - Genome-scale metabolic reconstruction of Methanococcus maripaludis (iMR539) (BioModels BIOMD0000001099), a genome-scale metabolic model of Methanococcus maripaludis. It holds 1 reaction and 2 genes.

1. Pyruvate:carbon-dioxide ligase (ADP-forming) (rxn00250[c0]), EC 6.4.1.1
   ATP + H2CO3 + Pyruvate -> H+ + Phosphate + Oxaloacetate + ADP  (cytosol)
   Genes: MMP0340 and MMP0341

Genes: MMP0340, MMP0341